Anti‐ and proviral roles of autophagy in plants
Autophagy–virus interplay in plants: from antiviral recognition to proviral manipulation. Nirbhay Kumar Kushwaha, et al. Mol Plant Pathol. 2019 Sep;20(9):1211-1216. PMC6715616, F1

Anti‐ and proviral roles of autophagy in plants. Autophagy has emerged as a central component of antiviral immunity. During infection with an avirulent strain of Tobacco mosaic virus (TMV), autophagy is activated upon N gene‐mediated recognition of the viral p50 protein and contributes to the hypersensitive response (HR). The mechanistic details and autophagic targets underlying the death‐promoting activity of autophagy in effector‐triggered immunity are still unknown. During virulent virus infection, selective autophagy employs the cargo receptor NBR1 to mediate the degradation of non‐assembled capsid protein (P4) and particles of Cauliflower mosaic virus (CaMV). CaMV evades xenophagy by sequestering P4 and particles in autophagy‐resistant inclusions formed by the viral protein P6. NBR1 targets the RNA silencing suppressor HCpro of Turnip mosaic virus (TuMV) in association with potyvirus‐induced RNA granules, but the viral proteins VPg and to a lesser extent 6K2 are able to block NBR1 flux by as yet unknown mechanisms. NBR1 targeting of viral proteins occurs in an ubiquitin‐dependent (TuMV HCpro) or ‐independent manner (CaMV P4). The RNA‐dependent RNA polymerase (RdRp) of TuMV is inhibited via direct interaction with ATG6/Beclin1, which is proposed to act as cargo receptor for RdRp degradation. Other viral proteins subjected to autophagic destruction include the Cucumber mosaic virus (CMV) silencing suppressor 2b, potentially involving the host protein rgs‐CaM, and the virulence factor βC1 of Cotton leaf curl Multan virus (CLCuMuV) through ATG8 binding. Barley stripe mosaic virus (BSMV) subverts antiviral autophagy with the help of the γb protein, which disrupts ATG7–ATG8 interaction and thus impairs autophagosome formation. Different viruses hijack autophagy mechanisms to enhance viral pathogenicity. The TuMV VPg protein mediates the autophagic degradation of the host RNA silencing component SGS3 and its partner protein RDR6. SGS3 is also targeted during geminivirus infection involving the host protein NbCaM. The poleroviral protein P0 triggers ubiquitination and autophagic breakdown of AGO1, another component of the RNA silencing pathway. The movement protein NSvc4 of Rice stripe virus (RSV) induces the autophagic turnover of the group 1 remorin (REM1) protein through interference with its S‐acetylation, thereby preventing the REM1‐mediated negative regulation of viral cell‐to‐cell movement. Viruses like CaMV and TuMV also benefit from autophagy‐mediated suppression of disease‐associated host cell death, but it is unclear if and how viral proteins are involved in autophagy activation and which host components are targeted to mediate the cytoprotective effects. See also text for further details. Graphical elements are partly adapted from Marshall and Vierstra ().

Automatic matches of the figure's words to Homo sapiens gene names (unchecked): NBR1, ATG7, REM1, AGO1
